# Myofiber: BMP
Organism: Homo sapiens
SIGNOR pathway: SIGNOR-MB

BMPs have an essential role during bone and cartilage formation and maintenance. Recently it was demonstrated that the BMP pathway also has a role in controlling adult skeletal muscle mass. Thus, BMPs are crucial regulators of both bone and muscle formation and homeostasis.Sartori & Sandri (PMID:26036170)

Causal relations, from stimulus to outcome:
1. BMPR1B (Bone morphogenetic protein receptor type-1B) is a component of BMPR1A/1B/2 (complex).
  Evidence (PMID 7791754; Homo sapiens): Using several complementary approaches, we investigated the formation of homomeric and heteromeric complexes between the two known bmp type i receptors (br-ia and br-ib) and the bmp type ii receptor (br-ii).
2. BMPR1A (Bone morphogenetic protein receptor type-1A) is a component of BMPR1A/1B/2 (complex).
  Evidence (PMID 7791754; Homo sapiens): Using several complementary approaches, we investigated the formation of homomeric and heteromeric complexes between the two known bmp type i receptors (br-ia and br-ib) and the bmp type ii receptor (br-ii).
3. SMAD1/5/8 (protein family: SMAD9, SMAD1, SMAD5) is a component of SMAD1/5/8/SMAD4 (complex).
  Evidence (PMID 20957627; Homo sapiens): Whereas alk5 signalling is mediated by phosphorylation of smad2 and smad3 proteins, alk1 signalling is mediated by smad1, smad5, and smad8. Activated smads form a complex with the common smad (co-smad; smad4 in mammals) and shuttle into the nucleus.
4. NOG (Noggin) down-regulates the activity of BMP7 by binding.
  Evidence (PMID 12478285; in vitro): We report the crystal structure of the antagonist Noggin bound to BMP-7, which shows that Noggin inhibits BMP signalling by blocking the molecular interfaces of the binding epitopes for both type I and type II receptors.
5. NOG down-regulates the activity of GDF5 by binding.
  Evidence (PMID 19956691; Homo sapiens; Regulation): We identified two mutations (N445K,T) in patients with multiple synostosis syndrome (SYM1) in the BMP–related ligand GDF5. Residue N445, situated within overlapping receptor and antagonist interfaces, is highly conserved among the BMP family with the exception of BMP9 and BMP10, in which it is substituted with lysine. Like the mutant GDF5, both BMPs are insensitive to NOGGIN and show a high chondrogenic activity.
  Evidence (PMID 21976273; Homo sapiens): Growth and differentiation factor 5 (GDF5), a member of the bone morphogenetic protein (BMP) family, is essential for cartilage, bone, and joint formation. Antagonists such as noggin counteract BMP signaling by covering the ligand's BMP type I (BMPRI) and type II (BMPRII, ActRII, ActRIIB) interaction sites. The mutation GDF5-S94N is located within the BMPRII interaction site, the so-called knuckle epitope, and was identified in patients suffering from multiple synostoses syndrome (SYNS).
6. NOG down-regulates the activity of BMPR1A by binding.
  Evidence (PMID 12478285; Gallus gallus, bone): Noggin binds the domain that is re-quired for bmp-7 to interact with bmp type i and type ii receptors (PMID 22298955).Noggin Inhibits bmp by blocking the molecular interfaces of the binding epitopes for both type i and type ii receptors.
  Evidence (PMID 22298955; Homo sapiens, osteoblast, bone): Noggin binds the domain that is re-quired for bmp-7 to interact with bmp type i and type ii receptorsNoggin Inhibits bmp by blocking the molecular interfaces of the binding epitopes for both type i and type ii receptors (pmid 12478285)
7. NOG down-regulates BMPR1A/1B/2 (complex) by binding.
  Evidence (PMID 22298955; Homo sapiens; Create trimers (2 typeII and 1 typeI) with serine/threonine kinase function): Noggin binds the domain that is re-quired for bmp-7 to interact with bmp type i and type ii receptors.Noggin Inhibits bmpby blocking the molecular interfaces of the binding epitopes for both type i and type ii receptors
  Evidence (PMID 12478285; Homo sapiens, brain; Create trimers (2 typeII and 1 typeI) with serine/threonine kinase function): Noggin binds the domain that is re-quired for bmp-7 to interact with bmp type i and type ii receptors.Noggin Inhibits bmpby blocking the molecular interfaces of the binding epitopes for both type i and type ii receptors
8. NOG down-regulates the activity of BMPR1B by binding.
  Evidence (PMID 22298955; Homo sapiens): Noggin binds the domain that is re-quired for bmp-7 to interact with bmp type i and type ii receptors.Noggin Inhibits bmp by blocking the molecular interfaces of the binding epitopes for both type i and type ii receptors (pmid 12478285)
9. HDAC1 (Histone deacetylase 1) up-regulates the activity of FOXO (protein family) by deacetylation.
  Evidence (PMID 24463822; Mus musculus, muscle): Through the use of various pharmacological inhibitors to block HDAC activity, we demonstrate that class I HDACs are key regulators of FoxO and the muscle-atrophy program during both nutrient deprivation and skeletal muscle disuse.
10. HDAC1 down-regulates MYOD1 by binding.
  Evidence (PMID 11684023; Homo sapiens, muscle): Interaction of myod with hdac1 in undifferentiated myoblasts mediates repression of muscle-specific gene expression.
11. BMPR1B up-regulates SMAD1/5/8 (protein family) by phosphorylation.
  Evidence (PMID 9335504; Homo sapiens; inferred from 70% of family members): The c terminus of smad1, which is phosphorylated directly by the bmp type i receptor at the ssvs sequence in contrast to the bmp-stimulated phosphorylation of smad1, which affects carboxy-terminal serines and induces nuclear accumulation of smad1, erk-mediated phosphorylation specifically inhibits the nuclear accumulation of smad1.
12. BMP7 (Bone morphogenetic protein 7) up-regulates BMP7 by binding.
  Evidence (PMID 11178121; Homo sapiens, muscle): Bmps are dimeric proteins with a single inter-chain disulfide bond. The dimeric conformation is an absolute requirement for the biological action and interac- tion with receptors
13. BMP7 up-regulates BMPR1A/1B/2 (complex) by binding.
  Evidence (PMID 7644468; Homo sapiens): In transfected cos-1 cells, osteogenic protein (op)-1/bmp-7, and less efficiently bmp-4, bound to bmpr-ii. Bmpr-ii bound ligands only weakly alone, but the binding was facilitated by the presence of previously identified type i receptors for bmps. Binding of op-1/bmp-7 to bmpr-ii was also observed in nontransfected cell lines. Moreover, a transcriptional activation signal was transduced by bmpr-ii in the presence of type i receptors after stimulation by op-1/bmp-7.
14. BMP7 up-regulates the activity of BMPR1A/1B/2 (complex) by binding.
  Evidence (PMID 7791754; Homo sapiens): BMPR-II is a transmembrane serine/threonine kinase that binds BMP-2 and BMP-7 in association with multiple type I receptors, including BMPR-IA/Brk1, BMPR-IB, and ActR-I, which is also an activin type I receptor.
15. BMPR1A up-regulates BMPR1B by binding.
  Evidence (PMID 10712517; Homo sapiens): Using several complementary approaches, we investigated the formation of homomeric and heteromeric complexes between the two known bmp type i receptors
16. BMPR1A up-regulates the activity of SMAD1/5/8 (protein family) by phosphorylation.
  Evidence (PMID 19620713; Mus musculus, C3H10T1/2 cell): The expression of CA-BMPr1A and CA-BMPr1B mRNA was confirmed by RT-PCR using appropriate primers to distinguish expression of the constitutively active receptors from endogenous BMP receptors; specific antibodies for these receptors were not available. However, the functional effects of their expression, i.e., phosphorylation of Smad1/5/8 and p38 MAPK, verify overexpression of the constitutively active receptors (Fig. 3B). Thus, their overexpression provoked a substantial rise in the phosphorylation of Smad1/5/8 and p38 MAPK, known downstream phosphorylated intermediates in the BMP signaling pathway (Fig. 3B) (16, 17).
  Evidence (PMID 9442019; Homo sapiens, C2C12 cell, HEK-293-EBNA cell, L-6 myoblast cell): In this study, we isolated human Smad5 and found that Smad5 was involved in BMP-2 signaling cascades, which mediate the bone-inducing effects of BMP-2. Smad5 was directly serine-phosphorylated by BMPIR through a physical interaction. The activated Smad5 subsequently formed a complex with DPC4, and this complex was then translocated to the nucleus.
17. GDF5 (Growth/differentiation factor 5) up-regulates the activity of BMPR1B by binding.
  Evidence (PMID 15890363; Mus musculus): In contrast to other members of the TGF-beta superfamily, GDF-5 shows a pronounced specificity in type I receptor interaction in cross-link experiments binding only to BMP receptor IB (BMPR-IB). In mice, deletion of either GDF-5 or BMPR-IB results in a similar phenotype, indicating that GDF-5 signaling is highly dependent on BMPR-IB.
18. BMPR1A/1B/2 (complex: BMPR1B, BMPR1A, BMPR2) up-regulates BMPR1A/1B/2 (complex) by phosphorylation.
  Evidence (PMID 18756288; Homo sapiens): Bmp ligands bind to the bmp receptors bmpr1 and bmpr2, and bmpr2 then phosphorylates and activates bmpr1.
19. FOXO (protein family: FOXO6, FOXO3, FOXO4, FOXO1) increases the expression of MYOD1 by transcriptional regulation (indirect).
  Evidence (PMID 18854138; Homo sapiens, myoblast): Our cell-based assays and in vitro studies reveal a tight codependent partnership between foxo3 and pax3/7 to coordinately recruit rna polymerase ii and form a preinitiation complex (pic) to activate myod transcription in myoblasts.
20. FOXO (protein family) down-regulates Proliferation (phenotype) (indirect).
  Evidence (PMID 14976264; Homo sapiens, HEK-293 cell): Sirt1 increased foxo3's ability to induce cell cycle arrest and resistance to oxidative stress
21. FOXO (protein family) increases the expression of FBXO32 by transcriptional regulation.
  Evidence (PMID 18612045; Mus musculus): These findings present new insights into the role of the GR and FOXO family of transcription factors in the transcriptional regulation of the MuRF1 gene, a direct target of the GR in skeletal muscle.
  Evidence (PMID 15109499; Mus musculus): Constitutively active Foxo3 acts on the atrogin-1 promoter to cause atrogin-1 transcription and dramatic atrophy of myotubes and muscle fibers
  Evidence (PMID 21798082; Homo sapiens, muscle): Foxo factors are required for the transcriptional regulation of the ubiquitin ligases atrogin-1, also called muscle atrophy f-box (mafbx) and muscle ring finger 1 (murf1), leading to the ubiquitylation of myosin and other muscle proteins, and their degradation via the proteasome.
  Evidence (PMID 15109499; Mus musculus, C2C12 cell): The activity of the PI3K/AKT pathway decreases, leading to activation of Foxo transcription factors and atrogin-1 induction. IGF-1 treatment or AKT overexpression inhibits Foxo and atrogin-1 expression.
22. FOXO (protein family) up-regulates Muscle_atrophy (phenotype) (indirect).
  Evidence (PMID 15109499; Mus musculus, skeletal muscle): Foxo transcription factors induce the atrophy-related ubiquitin ligase atrogin-1 and cause skeletal muscle atrophy.
23. FBXO32 (F-box only protein 32) destabilizes MYOD1 by ubiquitination.
  Evidence (PMID 19319192; Homo sapiens, skeletal muscle): Here we present evidence that mafbx targets myod for degradation in several models of skeletal muscle atrophy.
24. FBXO32 destabilizes MYOD1 by binding.
  Evidence (PMID 19319192; Mus musculus, C2C12 cell): We previously showed that the level of MAFbx protein increased in skeletal muscle during aging and/or food deprivation. Immunoprecipitation of the SCFMAFbx complexes from mouse atrophic muscles exhibited ubiquitination activity by using MyoD as substrate. Food deprivation and oxidative stress–induced atrophy increase polyubiquitination by the SCFMAFbx pathway and degradation of MyoD by the proteasome
25. FBXO32 up-regulates Muscle_atrophy (phenotype) (indirect).
  Evidence (PMID 25096180; Mus musculus): Muscle RING finger 1 (MuRF1) and muscle atrophy F-box (MAFbx)/atrogin-1 were identified more than 10 years ago as two muscle-specific E3 ubiquitin ligases that are increased transcriptionally in skeletal muscle under atrophy-inducing conditions, making them excellent markers of muscle atrophy
  Evidence (PMID 20871233; Mus musculus, skeletal muscle): Atrogin-1, but not MuRF-1, was induced at both the gene and protein level as ApcMin/+ mice aged from 3 to 6 months of age, going from a pre-cachectic to a cachectic state. Atrogin-1 mRNA and protein levels were also elevated in ApcMin/+ mice when we over-expressed IL-6 in the circulation.
  Evidence (PMID 11717410; Mus musculus, skeletal muscle): Atrogin-1 is one of the few examples of an F-box protein or Ub-protein ligase (E3) expressed in a tissue-specific manner and appears to be a critical component in the enhanced proteolysis leading to muscle atrophy in diverse diseases
26. FBXO32 up-regulates the activity of Muscle_atrophy (phenotype) (indirect).
  Evidence (PMID 25549588; Mus musculus): Muscle-specific ubiq- uitin ligases, muscle-specific RING-finger 1 (MURF1; also known as TRIM63)12 and atrogin 1 (also known as MAFBX)8, are markedly induced in almost all types of atrophy.
27. SMAD1/5/8/SMAD4 (complex: SMAD4, SMAD1/5/8) up-regulates the activity of mTORC1 (complex) (indirect).
  Evidence (PMID 24145169; Mus musculus, muscle): The BMP pathway is a positive regulator of muscle mass. Increasing the expression of BMP7 or the activity of BMP receptors in muscles induced hypertrophy that was dependent on Smad1/5-mediated activation of mTOR signaling
28. SMAD1/5/8/SMAD4 (complex) down-regulates FBXO30 (indirect).
  Evidence (PMID 24076600; Mus musculus, muscle): BMP-Smad1/5/8 signaling negatively regulates a gene (Fbxo30) that encodes a ubiquitin ligase required for muscle loss, which we named muscle ubiquitin ligase of the SCF complex in atrophy-1 (MUSA1)
29. FBXO30 (F-box only protein 30) up-regulates Muscle_atrophy (phenotype) (indirect).
  Evidence (PMID 24076600; Mus musculus, muscle): gene (Fbxo30) that encodes a ubiquitin ligase required for muscle loss, which we named muscle ubiquitin ligase of the SCF complex in atrophy-1 (MUSA1)
30. mTORC1 (complex: MTOR, RPTOR, DEPTOR, AKT1S1, MLST8) up-regulates Proliferation (phenotype) (indirect).
  Evidence (PMID 15829723; Homo sapiens, skeletal muscle): Phosphorylation of mTOR by Akt leads to mTOR activation (40, 52) and the subsequent activation of p70S6K (47). This latter event has great potential importance for the promotion of muscle growth by the IGF-I/Akt/mTOR pathway, because p70S6k is a potent stimulator of protein synthesis that can be activated by increases in muscle contraction
  Evidence (PMID 20508131; Homo sapiens, HEK-293 cell): The mammalian target of rapamycin complex 1 (mTORC1) integrates mitogen and nutrient signals to control cell proliferation and cell size.
31. mTORC1 (complex) up-regulates the activity of mTORC1 (complex) by phosphorylation.
  Evidence (PMID 18372248; Mus musculus, NIH-3T3 cell): We propose that after mtorc1 kinase activation by upstream regulators, pras40 is phosphorylated directly by mtor, thus contributing to the relief of pras40-mediated substrate competition. We also find that mutation of ser-221 to ala increases the inhibitory activity of pras40 toward mtorc1.

Genes: AKT1S1, BMP7, BMPR1A, BMPR1B, BMPR2, DEPTOR, FBXO30, FBXO32, FOXO1, FOXO3, FOXO4, FOXO6, GDF5, HDAC1, MLST8, MTOR, MYOD1, NOG, RPTOR, SMAD1, SMAD4, SMAD5, SMAD9